Pathway figure: Androgen pathway and genes involved in androgen biosynthesis and metabolism
Paper: Ethnical disparities of prostate cancer predisposition: genetic polymorphisms in androgen-related genes. Jie Li, et al. Am J Cancer Res. 2013;3(2):127-151. PMC3623834, F1
Automatic matches of the figure's words to Homo sapiens gene names (unchecked): CYP17A1, HSD3B1, CYP19A1, CYP3A43, CYP11A1

Caption: Androgen pathway and genes involved in androgen biosynthesis and metabolism. Abbreviations, DHEA: dehydroepiandrosterone; DHT: dihydrotestosterone.
